# hsa-miR-144*
Organism: Homo sapiens
Identifier: MIMAT0004600

Regulation collected from pathway and interaction resources:
1. ELK1 (ETS domain-containing protein Elk-1) induces transcription of hsa-miR-144* [TransmiR; PMID 26030000]
2. GATA1 (Erythroid transcription factor) induces transcription of hsa-miR-144* [ENCODE, TransmiR; PMID 18303114]
3. GATA4 (Transcription factor GATA-4) induces transcription of hsa-miR-144* [TransmiR; PMID 20708014]
4. JUN (Transcription factor Jun) induces transcription of hsa-miR-144* [TransmiR; PMID 23546882]
5. NR1H4 (Bile acid receptor) induces transcription of hsa-miR-144* [TransmiR; PMID 23519696]
6. PAX4 (Paired box protein Pax-4) represses transcription of hsa-miR-144* [TransmiR; PMID 25151965]
7. RUNX1 (Runt-related transcription factor 1) represses transcription of hsa-miR-144* [TransmiR; PMID 26990877]
8. TAL1 (T-cell acute lymphocytic leukemia protein 1) induces transcription of hsa-miR-144* [ENCODE, TransmiR; PMID 26990877]